Operon: ywpB to mscL operon
Species: Bacillus subtilis 168
Database: SubtiWiki

Genes in order:
1. ywpB (BSU_36370): β-hydroxyacyl-ACP dehydratase
2. mscL (BSU_36360): large conductance mechanosensitive channel protein
